Caption: Molecular organization of the yeast cell wall (adapted from , doi: 10.1128/MMBR.00038-05; amended with permission from American Society for Microbiology). Chains of β-1,3-glucan, branched through β-1,6-linkages, form a mesh network that provides the mechanical strength of the cell wall and also serves as a scaffold for the attachment of cell wall proteins (CWPs). Pir-CWPs are attached directly to β-1,3-glucan through a Gln residue within their internal repeats that is converted to a Glu (E) residue in the linkage. These proteins have the potential to cross-link β-1,3-glucan chains through multiple repeat sequences. GPI-CWPs are attached to the network indirectly through a linkage between the lipidless GPI remnant (GPIr) and β-1,6-glucan. Chitin, a polymer of β-1,4-N-actetylglucosamine (GlcNAc), can be attached either directly to β-1,3-glucan on the inner surface or indirectly by β-1,6-glucan to the outer surface. The latter attachment is induced in response to cell wall stress. The nature of the linkage between β-1,3-glucan and β-1,6-glucan chains is still uncharacterized.
Paper: Regulation of Cell Wall Biogenesis in Saccharomyces cerevisiae: The Cell Wall Integrity Signaling Pathway. David E. Levin. Genetics. 2011 Dec;189(4):1145-1175. PMC3241422, F1
Pathway figure: Molecular organization of the yeast cell wall (adapted from , doi: 10.1128/MMBR.00038-05; amended with permission from American Society for Microbiology)
